MNXR111434: alpha-carotene,[reduced NADPH---hemoprotein reductase]:oxygen oxidoreductase (3-hydroxylating)

Reaction: [Reduced NADPH---hemoprotein reductase] (MNXM728239) + (6'R)-beta,epsilon-carotene (MNXM731660) + O2 (MNXM735438) = [Oxidized NADPH---hemoprotein reductase] (MNXM729103) + alpha-Cryptoxanthin (MNXM735276) + H2O (WATER)
Not balanced or not checked.
Compounds:
- [Reduced NADPH---hemoprotein reductase] (MNXM728239; keggC:C03024)
- (6'R)-beta,epsilon-carotene (MNXM731660; chebi:35147), C40H56, charge 0, SMILES CC1=CCCC(C)(C)[C@H]1/C=C/C(C)=C/C=C/C(C)=C/C=C/C=C(C)/C=C/C=C(C)/C=C/C1=C(C)CCCC1(C)C
- O2 (MNXM735438; chebi:15379), O2, charge 0, SMILES O=O
- [Oxidized NADPH---hemoprotein reductase] (MNXM729103; keggC:C03161)
- alpha-Cryptoxanthin (MNXM735276; keggC:C15981), C40H56O, charge 0, SMILES CC1=C[C@H](O)CC(C)(C)C1/C=C/C(C)=C/C=C/C(C)=C/C=C/C=C(C)/C=C/C=C(C)/C=C/C1=C(C)CCCC1(C)C
- H2O (WATER; mnx:WATER), H2O, charge 0, SMILES [H]O[H]
EC numbers: 1.14.14.158 (carotene epsilon-hydroxylase)

The same reaction in each source database:
- KEGG R07850 (alpha-carotene,[reduced NADPH---hemoprotein reductase]:oxygen oxidoreductase (3-hydroxylating)): alpha-Carotene + [Reduced NADPH---hemoprotein reductase] + Oxygen <=> alpha-Cryptoxanthin + [Oxidized NADPH---hemoprotein reductase] + H2O
